Organism: Mesorhizobium japonicum (strain LMG 29417 / CECT 9101 / MAFF 303099) (Mesorhizobium loti (strain MAFF 303099))

Sub-pathway: L-seryl-tRNA(Sec) from L-serine and tRNA(Sec)
Step 1 of 1: Serine--tRNA ligase, gene serS (mll1081), UniProt Q98LC8, EC 6.1.1.11
  tRNA(Ser) + L-serine + ATP = L-seryl-tRNA(Ser) + AMP + diphosphate + H(+) [RHEA:12292]
  tRNA(Sec) + L-serine + ATP = L-seryl-tRNA(Sec) + AMP + diphosphate + H(+) [RHEA:42580]
  Location: Cytoplasm
  Function: Catalyzes the attachment of serine to tRNA(Ser). Is also able to aminoacylate tRNA(Sec) with serine, to form the misacylated tRNA L-seryl-tRNA(Sec), which will be further converted into selenocysteinyl-tRNA(Sec).
  Evidence for the pathway: by sequence model

Pathway: selenocysteinyl-tRNA(Sec) biosynthesis (aminoacyl-trna biosynthesis) in Mesorhizobium japonicum (strain LMG 29417 / CECT 9101 / MAFF 303099) (Mesorhizobium loti (strain MAFF 303099)).
